Representative pathways with engineered metabolic regulation
Dynamic control in metabolic engineering: Theories, tools, and applications. Christopher J. Hartline, et al. Metab Eng. ;63:126-140. PMC8015268, F4

(A) Glucaric acid production in E. coli (). AHL, N-acyl homoserine lactones; PFK-1, phospho-fructokinase-1; G6P, glucose-6-ph osphate; F6P, fructose-6-phosphate; MI, myo-inositol; MIOX, myo-inositol oxygenase. (B) 4-HIL production in C. glutamicum (). α-KG, α-ketoglutarate; SUCC, succinyl-CoA; SUC, succinate; OAA, oxaloacetate; Ile, L-isoleucine; 4-HIL, 4-hydroxyiso leucine; OdhA, α-ketoglutarate dehydrogenase complex E1 subunit. (C) MA production in E. coli (). E4P, erythrose 4-phosphate; PEP, phosphoenolpyruvate; DAHP, 3-deoxy-d-ara-bino-heptulosonate-7-phosphate; MA, muconic acid; AAA, aromatic amino acid; EntC, isochorismate synthase; PchB, isochorismate pyruvate lyase; PykF, pyruvate kinase I; PykA, pyruvate kinase II; Ppc, phosphoenolpyruvate carboxylase. (D) Naringenin production in Y. lipolytica (). LEU2, 3-isopropylmalate dehydrogenase; FAS1, fatty acid synthetases Fas1p; FAS2, fatty acid synthetases Fas2p; FabD, malonyl-CoA-ACP transacylase. β-IPM, 3-isopropylmalate; KIC, α-ketoi-socarpoate (E) Monoterpene production in S. cerevisiae (). DMAPP, dimethylallyl pyrophosphate; IPP, isopentenyl pyrophosphate; GPP, geranyl pyrophosphate; FPP, farnesol pyrophosphate; Erg20p, FPP synthase. (F) Xylonate production in E. coli (). PPP, pentose phosphate pathway; XylA, xylose isomerase; CcxylB, xylose dehydrogenase from Caulobacter crescentus; Dashed line, multiple enzymatic steps; blue line, engineered regulatory interaction; Circle, the signal molecule in the dynamic control system. Pathways and metabolites in bold are essential to the host.
